Pathway figure: AmiA is a penicillin target enzyme with dual activity in the intracellular pathogen Chlamydia pneumoniae
Paper: AmiA is a penicillin target enzyme with dual activity in the intracellular pathogen Chlamydia pneumoniae. Anna Klöckner, et al. Nat Commun. 2014 Jun 23;5:4201. PMC4083426, F6
Automatic matches of the figure's words to Homo sapiens gene names (unchecked): TRIM54

Caption: A complete cycle of lipid II biosynthesis, processing and recycling needs to be maintained for coordinated function of the cell division machinery. Structural protein MreB (in interaction with RodZ) functionally organizes MurF, MraY and MurG, three key components in lipid II biosynthesis, at the septum. The synthesized precursor is translocated to the outside and processed by a rudimentary cell wall biosynthesis/cell division machinery. DD-CPase activity of AmiA, together with PBP6 and Cpn0902 (NlpD), might orchestrate DD-CPase functions in chlamydial cell division. Amidase activity of AmiA would play a central role in processing lipid II by releasing the pentapeptide side chain to allow for (i) transpeptidation of pentapeptides catalysed by monofunctional transpeptidases FtsI and PBP2 and for (ii) regulation of host immune response due to blocking of Nod2 sensing. FtsZ as well as transglycosylases, endopeptidases and pyrophosphorylases are not found in Chlamydiaceae. Dashed arrows and question marks indicate steps of the proposed pathway that remain to be elucidated. (GlcNAc: N-acetylglucosamine; MurNAc: N-acetylmuramic acid).
